Candidate Homo sapiens genes, from OCR of the figure and alias matching: IL12RB2, IL23R, JAK2, TYK2, STAT3, STAT4, IFNG
Candidate Mus musculus genes, from OCR of the figure and alias matching: Jak2, Tyk2, Stat3, Stat4, Ifng

Caption: IL-12, IL-23 and IL-27 are heterodimeric cytokines signals through Jak-Stat pathway and induce Th1/Th17 differentiation and T-bet expression in T cells. Treatment with PPAR agonists regulate these responses in T cells resulting in inhibition of CNS inflammation.
Paper: PPAR Regulation of Inflammatory Signaling in CNS Diseases. John J. Bright, et al. PPAR Res. 2008;2008:658520. PMC2490815, F4
Pathway figure: IL-12, IL-23 and IL-27 are heterodimeric cytokines signals through Jak-Stat pathway and induce Th1/Th17 differentiation and T-bet expression in T cells
